Curated model of A. baumannii ATCC 19606 (BioModels MODEL2406250008): Arginine and proline metabolism; rn01100 Metabolic pathways; rn01110 Biosynthesis of secondary metabolites; rn01210 2-Oxocarboxylic acid metabolism; rn01230 Biosynthesis of amino acids
Organism: Acinetobacter baumannii ATCC 19606 = CIP 70.34 = JCM 6841
4 reactions and 5 genes.

- L-Glutamate + Acetyl-CoA → CoA + N-Acetyl-L-glutamate in the cytoplasm. Aacetyl-CoA:L-glutamate N-acetyltransferase (EC 2.3.1.1), encoded by PROKKA_00486 or PROKKA_01113.
- N-Acetyl-L-glutamate + ATP → ADP + N-Acetyl-L-glutamate 5-phosphate in the cytoplasm. ATP:N-acetyl-L-glutamate 5-phosphotransferase (EC 2.7.2.8), encoded by PROKKA_00115.
- N-Acetyl-L-glutamate 5-phosphate + NADPH + H2O → NADP+ + Orthophosphate + N-Acetyl-L-glutamate 5-semialdehyde in the cytoplasm. N-acetyl-L-glutamate-5-semialdehyde:NADP+ 5-oxidoreductase (phosphrylating) (EC 1.2.1.38), encoded by PROKKA_02720.
- N-Acetyl-L-glutamate 5-semialdehyde + L-Glutamate → 2-Oxoglutarate + N-Acetylornithine in the cytoplasm. N2-Acetyl-L-ornithine:2-oxoglutarate aminotransferase (EC 2.6.1.11), encoded by PROKKA_02693.